MNXR164109: reaction in the MetaNetX namespace

Reaction: a ground state blue fluorescent protein + hnu = an excited state blue fluorescent protein
Not balanced or not checked.
Compounds:
- a ground state blue fluorescent protein (MNXM1096768; metacycM:BFP), C19H14Ca3N3O*4, charge 6, SMILES [*]CC1=N(~[*](~[Ca+2])(~[Ca+2])~[Ca+2])C(C2=CC=C([*])C=C2)=CN=C1NC(=O)CC1=CC=C([*])C=C1
- hnu (MNXM517; chebi:30212)
- an excited state blue fluorescent protein (MNXM1096802; metacycM:Excited-blue-fluorescent-proteins), C19H14Ca3N3O*4, charge 6, SMILES [*]CC1=N(~[*](~[Ca+2])(~[Ca+2])~[Ca+2])C(C2=CC=C([*])C=C2)=CN=C1NC(=O)CC1=CC=C([*])C=C1

The same reaction in each source database:
- MetaCyc RXN-18870: an excited state blue fluorescent protein => a ground state blue fluorescent protein + hν
